MNXR183595: reaction in the MetaNetX namespace

Reaction: 3-deoxycapsidiol (MNXM10002) + Reduced flavin (MNXM728242) + O2 (MNXM735438) = Flavin (MNXM729101) + capsidiol (MNXM733415) + H2O (WATER)
Not balanced or not checked.
Compounds:
- 3-deoxycapsidiol (MNXM10002; chebi:72642), C15H24O, charge 0, SMILES C=C(C)[C@@H]1CC=C2[C@H](O)CC[C@@H](C)[C@@]2(C)C1
- Reduced flavin (MNXM728242; seedM:cpd21035), C12H11N4O2*, charge 0, SMILES [*]N1C2=CC(C)=C(C)C=C2NC2C(=O)NC(=O)N=C21
- O2 (MNXM735438; chebi:15379), O2, charge 0, SMILES O=O
- Flavin (MNXM729101; seedM:cpd11630), C12H9N4O2*, charge 0, SMILES [*]N1C2=CC(C)=C(C)C=C2N=C2C(=O)NC(=O)N=C21
- capsidiol (MNXM733415; chebi:28283), C15H24O2, charge 0, SMILES C=C(C)[C@@H]1CC=C2[C@H](O)C[C@@H](O)[C@@H](C)[C@@]2(C)C1
- H2O (WATER; mnx:WATER), H2O, charge 0, SMILES [H]O[H]

The same reaction in each source database:
- ModelSEED rxn40651: O2 + Reduced flavin + 1beta-hydroxy-5-epiaristolochene = H2O + H+ + Capsidiol + Flavin
